Nemo homotrimer complex
Rattus norvegicus, CORUM

Synonyms: IKK complex (NEMO)
Functions: regulation of I-kappaB kinase/NF-kappaB signaling
Purification: cosedimentation through density gradients
Reference: PMID 17419723

Subunits (1):
- Ikbkg (inhibitor of nuclear factor kappa B kinase regulatory subunit gamma): NF-kappa-B essential modulator
